A scenario is the conversion of a defined substrate into a defined product. Each reaction list is pooled over the scenarios named above it and their alternative paths, so a single conversion may use only some of its reactions.

Scenario: CMP to Uracil (paths 1, 2, 3, 4, 5, 6, 7)
  H2O + UDP => Phosphate + H+ + UMP (EC 3.6.1.5, 3.6.1.6)
  ATP + UMP <=> ADP + UDP (EC 2.7.4.14, 2.7.4.22, 2.7.4.4)
  ATP + UDP <=> ADP + UTP (EC 2.7.4.6)
  AMP + UTP <=> ADP + UDP (EC 2.7.4.10)
  H2O + CMP <=> ribose-5-phosphate + Cytosine (EC 3.2.2.10)
  H2O + H+ + Cytosine => NH3 + Uracil (EC 3.5.4.1)
  PPi + UMP <=> Uracil + PRPP (EC 2.4.2.9)
  Phosphate + Uridine <=> Uracil + Ribose 1-phosphate (EC 2.4.2.2, 2.4.2.3)
  Phosphate + Deoxyuridine <=> Uracil + deoxyribose-1-phosphate (EC 2.4.2.1, 2.4.2.23, 2.4.2.3)
  Phosphate + Thymidine <=> Thymine + deoxyribose-1-phosphate (EC 2.4.2.2, 2.4.2.4)
  H2O + CMP => Phosphate + Cytidine (EC 3.1.3.5, 3.1.3.91)
  H2O + H+ + Cytidine => NH3 + Uridine (EC 3.5.4.5)
  ATP + Uridine <=> ADP + H+ + UMP (EC 2.7.1.48)
  H2O + UMP => Phosphate + Uridine (EC 3.1.3.5)
  GTP + Uridine <=> GDP + H+ + UMP (EC 2.7.1.48)
  ITP + Uridine <=> H+ + IDP + UMP (EC 2.7.1.48)
  ATP + IDP <=> ADP + ITP (EC 2.7.4.6)
  H2O + UppppU => UTP + 2 H+ + UMP (EC 3.6.1.17)
  H2O + UTP => Phosphate + UDP + H+ (EC 3.6.1.15, 3.6.1.39, 3.6.1.5)
  H2O + H+ + 5-Methylcytosine => NH3 + Thymine (EC 3.5.4.1)
  H2O + Trimetaphosphate => H+ + Triphosphate (EC 3.6.1.2)
  H2O + 2',3'-Cyclic UMP => H+ + 3'-UMP (EC 3.1.4.16)
  H2O + 3'-UMP => Phosphate + Uridine (EC 3.1.3.6)
  H2O + Uridine => Uracil + D-Ribose (EC 3.2.2.3, 3.2.2.8)
  H2O + Cytidine <=> D-Ribose + Cytosine (EC 3.2.2.3, 3.2.2.8)
  H2O + 2',3'-Cyclic CMP => H+ + 3'-CMP (EC 3.1.4.16)
  H2O + 3'-CMP => Phosphate + Cytidine (EC 3.1.3.6)
  NADPH + H+ + trdox <=> NADP + trdrd (EC 1.6.4.5, 1.8.1.9)
  H2O + CDP => Phosphate + CMP + H+ (EC 3.6.1.5, 3.6.1.6)
  H2O + CTP + H+ => NH3 + UTP (EC 3.5.4.13)
  ATP + NH3 + UTP <=> ADP + Phosphate + CTP + 2 H+ (EC 6.3.4.2)
  H2O + CTP => Phosphate + H+ + CDP (EC 3.6.1.15, 3.6.1.5)
  ATP + CDP <=> ADP + CTP (EC 2.7.4.6)
  H2O + ATP + L-Glutamine + UTP <=> ADP + Phosphate + L-Glutamate + CTP + 2 H+ (EC 6.3.4.2)
  ATP + Thymidine <=> ADP + H+ + dTMP (EC 2.7.1.21)
  H2O + dTMP <=> Phosphate + Thymidine (EC 3.1.3.35, 3.1.3.5)
  H2O + dCMP => Phosphate + Deoxycytidine (EC 3.1.3.-, 3.1.3.5)
  ATP + Deoxycytidine <=> ADP + H+ + dCMP (EC 2.7.1.145, 2.7.1.74)
  ATP + dCMP <=> ADP + dCDP (EC 2.7.4.14, 2.7.4.25)
  H2O + dCDP => Phosphate + H+ + dCMP (EC 3.6.1.12, 3.6.1.6)
  H2O + 5-10-Methylenetetrahydrofolate + dCMP <=> Tetrahydrofolate + 5-Hydroxymethyldeoxycytidylate (EC 2.1.2.8)
  H2O + dCTP => PPi + H+ + dCMP (EC 3.6.1.12, 3.6.1.65, 3.6.1.9)
  H2O + dTDP => Phosphate + H+ + dTMP (EC 3.6.1.5, 3.6.1.6)
  ATP + dTMP <=> ADP + dTDP (EC 2.7.4.12, 2.7.4.13, 2.7.4.9)
  ATP + dTDP <=> ADP + TTP (EC 2.7.4.6)
  H2O + TTP => Phosphate + H+ + dTDP (EC 3.6.1.15, 3.6.1.39, 3.6.1.5)
  ATP + dUMP <=> ADP + dUDP (EC 2.7.4.4, 2.7.4.9)
  ATP + dUDP <=> ADP + dUTP (EC 2.7.4.6)
  H2O + dUTP => Phosphate + H+ + dUDP (EC 3.6.1.15, 3.6.1.39)
  ATP + Deoxyuridine <=> ADP + H+ + dUMP (EC 2.7.1.21)
  5-10-Methylenetetrahydrofolate + dUMP => dTMP + Dihydrofolate (EC 2.1.1.45)
  H2O + H+ + dCTP <=> NH3 + dUTP (EC 3.5.4.13)
  ATP + dCDP <=> ADP + dCTP (EC 2.7.4.6)
  H2O + H+ + Deoxycytidine => NH3 + Deoxyuridine (EC 3.5.4.14, 3.5.4.5)
  5-10-Methylenetetrahydrofolate + dUMP + FADH2 => FAD + Tetrahydrofolate + dTMP (EC 2.1.1.148)

Scenario: CMP to Uracil (path 8)
  H2O + CMP => Phosphate + Cytidine (EC 3.1.3.5, 3.1.3.91)
  H2O + H+ + Cytidine => NH3 + Uridine (EC 3.5.4.5)
  ATP + Uridine <=> ADP + H+ + UMP (EC 2.7.1.48)
  ATP + UMP <=> ADP + UDP (EC 2.7.4.14, 2.7.4.22, 2.7.4.4)
  H2O + dTMP <=> Phosphate + Thymidine (EC 3.1.3.35, 3.1.3.5)
  Phosphate + Thymidine <=> Thymine + deoxyribose-1-phosphate (EC 2.4.2.2, 2.4.2.4)
  Phosphate + Deoxyuridine <=> Uracil + deoxyribose-1-phosphate (EC 2.4.2.1, 2.4.2.23, 2.4.2.3)
  PPi + UMP <=> Uracil + PRPP (EC 2.4.2.9)
  H2O + dCMP => Phosphate + Deoxycytidine (EC 3.1.3.-, 3.1.3.5)
  H2O + H+ + Deoxycytidine => NH3 + Deoxyuridine (EC 3.5.4.14, 3.5.4.5)
  ATP + dCMP <=> ADP + dCDP (EC 2.7.4.14, 2.7.4.25)
  ATP + dTMP <=> ADP + dTDP (EC 2.7.4.12, 2.7.4.13, 2.7.4.9)
  ATP + dUMP <=> ADP + dUDP (EC 2.7.4.4, 2.7.4.9)
  H2O + 2',3'-Cyclic UMP => H+ + 3'-UMP (EC 3.1.4.16)
  H2O + 2',3'-Cyclic CMP => H+ + 3'-CMP (EC 3.1.4.16)
  NADPH + H+ + trdox <=> NADP + trdrd (EC 1.6.4.5, 1.8.1.9)
  H2O + UMP => Phosphate + Uridine (EC 3.1.3.5)
  GTP + Uridine <=> GDP + H+ + UMP (EC 2.7.1.48)
  ITP + Uridine <=> H+ + IDP + UMP (EC 2.7.1.48)

Scenario: CTP to CMP (4 paths)
  H2O + UDP => Phosphate + H+ + UMP (EC 3.6.1.5, 3.6.1.6)
  ATP + UMP <=> ADP + UDP (EC 2.7.4.14, 2.7.4.22, 2.7.4.4)
  ATP + UDP <=> ADP + UTP (EC 2.7.4.6)
  AMP + UTP <=> ADP + UDP (EC 2.7.4.10)
  H2O + CMP <=> ribose-5-phosphate + Cytosine (EC 3.2.2.10)
  H2O + H+ + Cytosine => NH3 + Uracil (EC 3.5.4.1)
  PPi + UMP <=> Uracil + PRPP (EC 2.4.2.9)
  Phosphate + Uridine <=> Uracil + Ribose 1-phosphate (EC 2.4.2.2, 2.4.2.3)
  Phosphate + Cytidine <=> Cytosine + Ribose 1-phosphate (EC 2.4.2.2)
  H2O + Cytidine <=> D-Ribose + Cytosine (EC 3.2.2.3, 3.2.2.8)
  H2O + CMP => Phosphate + Cytidine (EC 3.1.3.5, 3.1.3.91)
  ATP + Cytidine <=> ADP + CMP + H+ (EC 2.7.1.-, 2.7.1.213, 2.7.1.48)
  ATP + CMP <=> ADP + CDP (EC 2.7.4.14, 2.7.4.25)
  H2O + CDP => Phosphate + CMP + H+ (EC 3.6.1.5, 3.6.1.6)
  H2O + UppppU => UTP + 2 H+ + UMP (EC 3.6.1.17)
  H2O + UTP => Phosphate + UDP + H+ (EC 3.6.1.15, 3.6.1.39, 3.6.1.5)
  H2O + H+ + 5-Methylcytosine => NH3 + Thymine (EC 3.5.4.1)
  Phosphate + Thymidine <=> Thymine + deoxyribose-1-phosphate (EC 2.4.2.2, 2.4.2.4)
  Phosphate + Deoxyuridine <=> Uracil + deoxyribose-1-phosphate (EC 2.4.2.1, 2.4.2.23, 2.4.2.3)
  H2O + Trimetaphosphate => H+ + Triphosphate (EC 3.6.1.2)
  H2O + 2',3'-Cyclic UMP => H+ + 3'-UMP (EC 3.1.4.16)
  H2O + 3'-UMP => Phosphate + Uridine (EC 3.1.3.6)
  ATP + Uridine <=> ADP + H+ + UMP (EC 2.7.1.48)
  H2O + UMP => Phosphate + Uridine (EC 3.1.3.5)
  GTP + Uridine <=> GDP + H+ + UMP (EC 2.7.1.48)
  ITP + Uridine <=> H+ + IDP + UMP (EC 2.7.1.48)
  ATP + IDP <=> ADP + ITP (EC 2.7.4.6)
  H2O + 2',3'-Cyclic CMP => H+ + 3'-CMP (EC 3.1.4.16)
  H2O + 3'-CMP => Phosphate + Cytidine (EC 3.1.3.6)
  UTP + Cytidine <=> UDP + CMP + H+ (EC 2.7.1.48)
  NADPH + H+ + trdox <=> NADP + trdrd (EC 1.6.4.5, 1.8.1.9)
  GTP + Cytidine <=> GDP + CMP + H+ (EC 2.7.1.-, 2.7.1.48)
  H2O + CTP => Phosphate + H+ + CDP (EC 3.6.1.15, 3.6.1.5)
  ATP + CDP <=> ADP + CTP (EC 2.7.4.6)
  ATP + NH3 + UTP <=> ADP + Phosphate + CTP + 2 H+ (EC 6.3.4.2)
  H2O + ATP + L-Glutamine + UTP <=> ADP + Phosphate + L-Glutamate + CTP + 2 H+ (EC 6.3.4.2)
  H2O + Uridine => Uracil + D-Ribose (EC 3.2.2.3, 3.2.2.8)
  ATP + Thymidine <=> ADP + H+ + dTMP (EC 2.7.1.21)
  H2O + dTMP <=> Phosphate + Thymidine (EC 3.1.3.35, 3.1.3.5)
  H2O + dCMP => Phosphate + Deoxycytidine (EC 3.1.3.-, 3.1.3.5)
  ATP + Deoxycytidine <=> ADP + H+ + dCMP (EC 2.7.1.145, 2.7.1.74)
  ATP + dCMP <=> ADP + dCDP (EC 2.7.4.14, 2.7.4.25)
  H2O + dCDP => Phosphate + H+ + dCMP (EC 3.6.1.12, 3.6.1.6)
  H2O + 5-10-Methylenetetrahydrofolate + dCMP <=> Tetrahydrofolate + 5-Hydroxymethyldeoxycytidylate (EC 2.1.2.8)
  H2O + dCTP => PPi + H+ + dCMP (EC 3.6.1.12, 3.6.1.65, 3.6.1.9)
  H2O + H+ + Cytidine => NH3 + Uridine (EC 3.5.4.5)
  H2O + dTDP => Phosphate + H+ + dTMP (EC 3.6.1.5, 3.6.1.6)
  ATP + dTMP <=> ADP + dTDP (EC 2.7.4.12, 2.7.4.13, 2.7.4.9)
  ATP + dTDP <=> ADP + TTP (EC 2.7.4.6)
  H2O + TTP => Phosphate + H+ + dTDP (EC 3.6.1.15, 3.6.1.39, 3.6.1.5)
  ATP + dUMP <=> ADP + dUDP (EC 2.7.4.4, 2.7.4.9)
  ATP + dUDP <=> ADP + dUTP (EC 2.7.4.6)
  H2O + dUTP => Phosphate + H+ + dUDP (EC 3.6.1.15, 3.6.1.39)
  ATP + Deoxyuridine <=> ADP + H+ + dUMP (EC 2.7.1.21)
  5-10-Methylenetetrahydrofolate + dUMP => dTMP + Dihydrofolate (EC 2.1.1.45)
  H2O + H+ + dCTP <=> NH3 + dUTP (EC 3.5.4.13)
  ATP + dCDP <=> ADP + dCTP (EC 2.7.4.6)
  H2O + H+ + Deoxycytidine => NH3 + Deoxyuridine (EC 3.5.4.14, 3.5.4.5)
  5-10-Methylenetetrahydrofolate + dUMP + FADH2 => FAD + Tetrahydrofolate + dTMP (EC 2.1.1.148)

Scenario: UMP to UTP (2 paths)
  H2O + UDP => Phosphate + H+ + UMP (EC 3.6.1.5, 3.6.1.6)
  ATP + UMP <=> ADP + UDP (EC 2.7.4.14, 2.7.4.22, 2.7.4.4)
  ATP + UDP <=> ADP + UTP (EC 2.7.4.6)
  AMP + UTP <=> ADP + UDP (EC 2.7.4.10)
  H2O + CMP <=> ribose-5-phosphate + Cytosine (EC 3.2.2.10)
  H2O + H+ + Cytosine => NH3 + Uracil (EC 3.5.4.1)
  Phosphate + Uridine <=> Uracil + Ribose 1-phosphate (EC 2.4.2.2, 2.4.2.3)
  Phosphate + Cytidine <=> Cytosine + Ribose 1-phosphate (EC 2.4.2.2)
  H2O + Cytidine <=> D-Ribose + Cytosine (EC 3.2.2.3, 3.2.2.8)
  H2O + CMP => Phosphate + Cytidine (EC 3.1.3.5, 3.1.3.91)
  ATP + Cytidine <=> ADP + CMP + H+ (EC 2.7.1.-, 2.7.1.213, 2.7.1.48)
  ATP + CMP <=> ADP + CDP (EC 2.7.4.14, 2.7.4.25)
  H2O + CDP => Phosphate + CMP + H+ (EC 3.6.1.5, 3.6.1.6)
  H2O + UppppU => UTP + 2 H+ + UMP (EC 3.6.1.17)
  H2O + UTP => Phosphate + UDP + H+ (EC 3.6.1.15, 3.6.1.39, 3.6.1.5)
  H2O + H+ + 5-Methylcytosine => NH3 + Thymine (EC 3.5.4.1)
  Phosphate + Thymidine <=> Thymine + deoxyribose-1-phosphate (EC 2.4.2.2, 2.4.2.4)
  Phosphate + Deoxyuridine <=> Uracil + deoxyribose-1-phosphate (EC 2.4.2.1, 2.4.2.23, 2.4.2.3)
  H2O + Trimetaphosphate => H+ + Triphosphate (EC 3.6.1.2)
  H2O + 2',3'-Cyclic UMP => H+ + 3'-UMP (EC 3.1.4.16)
  H2O + 3'-UMP => Phosphate + Uridine (EC 3.1.3.6)
  ATP + Uridine <=> ADP + H+ + UMP (EC 2.7.1.48)
  GTP + Uridine <=> GDP + H+ + UMP (EC 2.7.1.48)
  ITP + Uridine <=> H+ + IDP + UMP (EC 2.7.1.48)
  ATP + IDP <=> ADP + ITP (EC 2.7.4.6)
  H2O + 2',3'-Cyclic CMP => H+ + 3'-CMP (EC 3.1.4.16)
  H2O + 3'-CMP => Phosphate + Cytidine (EC 3.1.3.6)
  UTP + Cytidine <=> UDP + CMP + H+ (EC 2.7.1.48)
  NADPH + H+ + trdox <=> NADP + trdrd (EC 1.6.4.5, 1.8.1.9)
  GTP + Cytidine <=> GDP + CMP + H+ (EC 2.7.1.-, 2.7.1.48)
  H2O + CTP + H+ => NH3 + UTP (EC 3.5.4.13)
  ATP + NH3 + UTP <=> ADP + Phosphate + CTP + 2 H+ (EC 6.3.4.2)
  H2O + CTP => Phosphate + H+ + CDP (EC 3.6.1.15, 3.6.1.5)
  ATP + CDP <=> ADP + CTP (EC 2.7.4.6)
  H2O + ATP + L-Glutamine + UTP <=> ADP + Phosphate + L-Glutamate + CTP + 2 H+ (EC 6.3.4.2)
  H2O + Uridine => Uracil + D-Ribose (EC 3.2.2.3, 3.2.2.8)
  ATP + Thymidine <=> ADP + H+ + dTMP (EC 2.7.1.21)
  H2O + dTMP <=> Phosphate + Thymidine (EC 3.1.3.35, 3.1.3.5)
  H2O + dCMP => Phosphate + Deoxycytidine (EC 3.1.3.-, 3.1.3.5)
  ATP + Deoxycytidine <=> ADP + H+ + dCMP (EC 2.7.1.145, 2.7.1.74)
  ATP + dCMP <=> ADP + dCDP (EC 2.7.4.14, 2.7.4.25)
  H2O + dCDP => Phosphate + H+ + dCMP (EC 3.6.1.12, 3.6.1.6)
  H2O + 5-10-Methylenetetrahydrofolate + dCMP <=> Tetrahydrofolate + 5-Hydroxymethyldeoxycytidylate (EC 2.1.2.8)
  H2O + dCTP => PPi + H+ + dCMP (EC 3.6.1.12, 3.6.1.65, 3.6.1.9)
  H2O + H+ + Cytidine => NH3 + Uridine (EC 3.5.4.5)
  H2O + dTDP => Phosphate + H+ + dTMP (EC 3.6.1.5, 3.6.1.6)
  ATP + dTMP <=> ADP + dTDP (EC 2.7.4.12, 2.7.4.13, 2.7.4.9)
  ATP + dTDP <=> ADP + TTP (EC 2.7.4.6)
  H2O + TTP => Phosphate + H+ + dTDP (EC 3.6.1.15, 3.6.1.39, 3.6.1.5)
  ATP + dUMP <=> ADP + dUDP (EC 2.7.4.4, 2.7.4.9)
  ATP + dUDP <=> ADP + dUTP (EC 2.7.4.6)
  H2O + dUTP => Phosphate + H+ + dUDP (EC 3.6.1.15, 3.6.1.39)
  ATP + Deoxyuridine <=> ADP + H+ + dUMP (EC 2.7.1.21)
  5-10-Methylenetetrahydrofolate + dUMP => dTMP + Dihydrofolate (EC 2.1.1.45)
  H2O + H+ + dCTP <=> NH3 + dUTP (EC 3.5.4.13)
  ATP + dCDP <=> ADP + dCTP (EC 2.7.4.6)
  H2O + H+ + Deoxycytidine => NH3 + Deoxyuridine (EC 3.5.4.14, 3.5.4.5)
  5-10-Methylenetetrahydrofolate + dUMP + FADH2 => FAD + Tetrahydrofolate + dTMP (EC 2.1.1.148)

Scenario: UMP to Uracil (3 paths)
  ATP + UDP <=> ADP + UTP (EC 2.7.4.6)
  AMP + UTP <=> ADP + UDP (EC 2.7.4.10)
  H2O + CMP <=> ribose-5-phosphate + Cytosine (EC 3.2.2.10)
  H2O + H+ + Cytosine => NH3 + Uracil (EC 3.5.4.1)
  PPi + UMP <=> Uracil + PRPP (EC 2.4.2.9)
  Phosphate + Uridine <=> Uracil + Ribose 1-phosphate (EC 2.4.2.2, 2.4.2.3)
  Phosphate + Cytidine <=> Cytosine + Ribose 1-phosphate (EC 2.4.2.2)
  H2O + Cytidine <=> D-Ribose + Cytosine (EC 3.2.2.3, 3.2.2.8)
  H2O + CMP => Phosphate + Cytidine (EC 3.1.3.5, 3.1.3.91)
  ATP + Cytidine <=> ADP + CMP + H+ (EC 2.7.1.-, 2.7.1.213, 2.7.1.48)
  ATP + CMP <=> ADP + CDP (EC 2.7.4.14, 2.7.4.25)
  H2O + CDP => Phosphate + CMP + H+ (EC 3.6.1.5, 3.6.1.6)
  H2O + UppppU => UTP + 2 H+ + UMP (EC 3.6.1.17)
  H2O + UTP => Phosphate + UDP + H+ (EC 3.6.1.15, 3.6.1.39, 3.6.1.5)
  H2O + H+ + 5-Methylcytosine => NH3 + Thymine (EC 3.5.4.1)
  Phosphate + Thymidine <=> Thymine + deoxyribose-1-phosphate (EC 2.4.2.2, 2.4.2.4)
  Phosphate + Deoxyuridine <=> Uracil + deoxyribose-1-phosphate (EC 2.4.2.1, 2.4.2.23, 2.4.2.3)
  H2O + Trimetaphosphate => H+ + Triphosphate (EC 3.6.1.2)
  H2O + 2',3'-Cyclic UMP => H+ + 3'-UMP (EC 3.1.4.16)
  H2O + 3'-UMP => Phosphate + Uridine (EC 3.1.3.6)
  ATP + Uridine <=> ADP + H+ + UMP (EC 2.7.1.48)
  H2O + UMP => Phosphate + Uridine (EC 3.1.3.5)
  GTP + Uridine <=> GDP + H+ + UMP (EC 2.7.1.48)
  ITP + Uridine <=> H+ + IDP + UMP (EC 2.7.1.48)
  ATP + IDP <=> ADP + ITP (EC 2.7.4.6)
  H2O + 2',3'-Cyclic CMP => H+ + 3'-CMP (EC 3.1.4.16)
  H2O + 3'-CMP => Phosphate + Cytidine (EC 3.1.3.6)
  UTP + Cytidine <=> UDP + CMP + H+ (EC 2.7.1.48)
  NADPH + H+ + trdox <=> NADP + trdrd (EC 1.6.4.5, 1.8.1.9)
  GTP + Cytidine <=> GDP + CMP + H+ (EC 2.7.1.-, 2.7.1.48)
  H2O + CTP + H+ => NH3 + UTP (EC 3.5.4.13)
  ATP + NH3 + UTP <=> ADP + Phosphate + CTP + 2 H+ (EC 6.3.4.2)
  H2O + CTP => Phosphate + H+ + CDP (EC 3.6.1.15, 3.6.1.5)
  ATP + CDP <=> ADP + CTP (EC 2.7.4.6)
  H2O + ATP + L-Glutamine + UTP <=> ADP + Phosphate + L-Glutamate + CTP + 2 H+ (EC 6.3.4.2)
  H2O + Uridine => Uracil + D-Ribose (EC 3.2.2.3, 3.2.2.8)
  ATP + Thymidine <=> ADP + H+ + dTMP (EC 2.7.1.21)
  H2O + dTMP <=> Phosphate + Thymidine (EC 3.1.3.35, 3.1.3.5)
  H2O + dCMP => Phosphate + Deoxycytidine (EC 3.1.3.-, 3.1.3.5)
  ATP + Deoxycytidine <=> ADP + H+ + dCMP (EC 2.7.1.145, 2.7.1.74)
  ATP + dCMP <=> ADP + dCDP (EC 2.7.4.14, 2.7.4.25)
  H2O + dCDP => Phosphate + H+ + dCMP (EC 3.6.1.12, 3.6.1.6)
  H2O + 5-10-Methylenetetrahydrofolate + dCMP <=> Tetrahydrofolate + 5-Hydroxymethyldeoxycytidylate (EC 2.1.2.8)
  H2O + dCTP => PPi + H+ + dCMP (EC 3.6.1.12, 3.6.1.65, 3.6.1.9)
  H2O + H+ + Cytidine => NH3 + Uridine (EC 3.5.4.5)
  H2O + dTDP => Phosphate + H+ + dTMP (EC 3.6.1.5, 3.6.1.6)
  ATP + dTMP <=> ADP + dTDP (EC 2.7.4.12, 2.7.4.13, 2.7.4.9)
  ATP + dTDP <=> ADP + TTP (EC 2.7.4.6)
  H2O + TTP => Phosphate + H+ + dTDP (EC 3.6.1.15, 3.6.1.39, 3.6.1.5)
  ATP + dUMP <=> ADP + dUDP (EC 2.7.4.4, 2.7.4.9)
  ATP + dUDP <=> ADP + dUTP (EC 2.7.4.6)
  H2O + dUTP => Phosphate + H+ + dUDP (EC 3.6.1.15, 3.6.1.39)
  ATP + Deoxyuridine <=> ADP + H+ + dUMP (EC 2.7.1.21)
  5-10-Methylenetetrahydrofolate + dUMP => dTMP + Dihydrofolate (EC 2.1.1.45)
  H2O + H+ + dCTP <=> NH3 + dUTP (EC 3.5.4.13)
  ATP + dCDP <=> ADP + dCTP (EC 2.7.4.6)
  H2O + H+ + Deoxycytidine => NH3 + Deoxyuridine (EC 3.5.4.14, 3.5.4.5)
  5-10-Methylenetetrahydrofolate + dUMP + FADH2 => FAD + Tetrahydrofolate + dTMP (EC 2.1.1.148)

Scenario: UTP to CTP (2 paths)
  H2O + UDP => Phosphate + H+ + UMP (EC 3.6.1.5, 3.6.1.6)
  ATP + UMP <=> ADP + UDP (EC 2.7.4.14, 2.7.4.22, 2.7.4.4)
  H2O + CMP <=> ribose-5-phosphate + Cytosine (EC 3.2.2.10)
  H2O + H+ + Cytosine => NH3 + Uracil (EC 3.5.4.1)
  PPi + UMP <=> Uracil + PRPP (EC 2.4.2.9)
  Phosphate + Uridine <=> Uracil + Ribose 1-phosphate (EC 2.4.2.2, 2.4.2.3)
  Phosphate + Cytidine <=> Cytosine + Ribose 1-phosphate (EC 2.4.2.2)
  H2O + Cytidine <=> D-Ribose + Cytosine (EC 3.2.2.3, 3.2.2.8)
  H2O + CMP => Phosphate + Cytidine (EC 3.1.3.5, 3.1.3.91)
  ATP + Cytidine <=> ADP + CMP + H+ (EC 2.7.1.-, 2.7.1.213, 2.7.1.48)
  ATP + CMP <=> ADP + CDP (EC 2.7.4.14, 2.7.4.25)
  H2O + CDP => Phosphate + CMP + H+ (EC 3.6.1.5, 3.6.1.6)
  H2O + UppppU => UTP + 2 H+ + UMP (EC 3.6.1.17)
  AMP + UTP <=> ADP + UDP (EC 2.7.4.10)
  H2O + H+ + 5-Methylcytosine => NH3 + Thymine (EC 3.5.4.1)
  Phosphate + Thymidine <=> Thymine + deoxyribose-1-phosphate (EC 2.4.2.2, 2.4.2.4)
  Phosphate + Deoxyuridine <=> Uracil + deoxyribose-1-phosphate (EC 2.4.2.1, 2.4.2.23, 2.4.2.3)
  H2O + Trimetaphosphate => H+ + Triphosphate (EC 3.6.1.2)
  H2O + 2',3'-Cyclic UMP => H+ + 3'-UMP (EC 3.1.4.16)
  H2O + 3'-UMP => Phosphate + Uridine (EC 3.1.3.6)
  ATP + Uridine <=> ADP + H+ + UMP (EC 2.7.1.48)
  H2O + UMP => Phosphate + Uridine (EC 3.1.3.5)
  GTP + Uridine <=> GDP + H+ + UMP (EC 2.7.1.48)
  ITP + Uridine <=> H+ + IDP + UMP (EC 2.7.1.48)
  ATP + IDP <=> ADP + ITP (EC 2.7.4.6)
  H2O + 2',3'-Cyclic CMP => H+ + 3'-CMP (EC 3.1.4.16)
  H2O + 3'-CMP => Phosphate + Cytidine (EC 3.1.3.6)
  GTP + Cytidine <=> GDP + CMP + H+ (EC 2.7.1.-, 2.7.1.48)
  NADPH + H+ + trdox <=> NADP + trdrd (EC 1.6.4.5, 1.8.1.9)
  H2O + CTP + H+ => NH3 + UTP (EC 3.5.4.13)
  ATP + NH3 + UTP <=> ADP + Phosphate + CTP + 2 H+ (EC 6.3.4.2)
  H2O + CTP => Phosphate + H+ + CDP (EC 3.6.1.15, 3.6.1.5)
  ATP + CDP <=> ADP + CTP (EC 2.7.4.6)
  H2O + ATP + L-Glutamine + UTP <=> ADP + Phosphate + L-Glutamate + CTP + 2 H+ (EC 6.3.4.2)
  H2O + Uridine => Uracil + D-Ribose (EC 3.2.2.3, 3.2.2.8)
  ATP + Thymidine <=> ADP + H+ + dTMP (EC 2.7.1.21)
  H2O + dTMP <=> Phosphate + Thymidine (EC 3.1.3.35, 3.1.3.5)
  H2O + dCMP => Phosphate + Deoxycytidine (EC 3.1.3.-, 3.1.3.5)
  ATP + Deoxycytidine <=> ADP + H+ + dCMP (EC 2.7.1.145, 2.7.1.74)
  ATP + dCMP <=> ADP + dCDP (EC 2.7.4.14, 2.7.4.25)
  H2O + dCDP => Phosphate + H+ + dCMP (EC 3.6.1.12, 3.6.1.6)
  H2O + 5-10-Methylenetetrahydrofolate + dCMP <=> Tetrahydrofolate + 5-Hydroxymethyldeoxycytidylate (EC 2.1.2.8)
  H2O + dCTP => PPi + H+ + dCMP (EC 3.6.1.12, 3.6.1.65, 3.6.1.9)
  H2O + H+ + Cytidine => NH3 + Uridine (EC 3.5.4.5)
  H2O + dTDP => Phosphate + H+ + dTMP (EC 3.6.1.5, 3.6.1.6)
  ATP + dTMP <=> ADP + dTDP (EC 2.7.4.12, 2.7.4.13, 2.7.4.9)
  ATP + dTDP <=> ADP + TTP (EC 2.7.4.6)
  H2O + TTP => Phosphate + H+ + dTDP (EC 3.6.1.15, 3.6.1.39, 3.6.1.5)
  ATP + dUMP <=> ADP + dUDP (EC 2.7.4.4, 2.7.4.9)
  ATP + dUDP <=> ADP + dUTP (EC 2.7.4.6)
  H2O + dUTP => Phosphate + H+ + dUDP (EC 3.6.1.15, 3.6.1.39)
  ATP + Deoxyuridine <=> ADP + H+ + dUMP (EC 2.7.1.21)
  5-10-Methylenetetrahydrofolate + dUMP => dTMP + Dihydrofolate (EC 2.1.1.45)
  H2O + H+ + dCTP <=> NH3 + dUTP (EC 3.5.4.13)
  ATP + dCDP <=> ADP + dCTP (EC 2.7.4.6)
  H2O + H+ + Deoxycytidine => NH3 + Deoxyuridine (EC 3.5.4.14, 3.5.4.5)
  5-10-Methylenetetrahydrofolate + dUMP + FADH2 => FAD + Tetrahydrofolate + dTMP (EC 2.1.1.148)

Name of this SEED subsystem: pyrimidine conversions (part 1 of 2)